Organism: Enterobacteria phage T2 (Bacteriophage T2)

Member: Beta-glucosyl-HMC-alpha-glucosyl-transferase, UniProt Q06717, EC 2.4.1.-
  Function: Transfers a gentiobiosyl-group on a hydroxymethylcytosine residue in DNA. Is involved in a DNA modification process to protects the phage genome against its own nucleases and the host restriction endonuclease system.

Pathway: DNA modification (genetic information processing) in Enterobacteria phage T2 (Bacteriophage T2).
